Salinomycin biosynthetic gene cluster (DoBISCUIT) (part 1 of 2)

Organism: Streptomyces albus subsp. albus DSM 41398; strain DSM 41398

Genes, in cluster order
- Salino_00010 (Salino_00010, HE586118 2-586, +): 
- Salino_00020 (Salino_00020, HE586118 674-1636, +): 
- Salino_00030 (Salino_00030, HE586118 1777-3063, +): 
- Salino_00040 (Salino_00040, HE586118 3147-4901, +): 
- Salino_00050 (Salino_00050, HE586118 5912-4926, -): 
- Salino_00060 (Salino_00060, HE586118 6101-7054, +): 
- Salino_00070 (Salino_00070, HE586118 7442-7044, -): 
- Salino_00080 (Salino_00080, HE586118 7742-8749, +): 
- Salino_00090 (Salino_00090, HE586118 10179-8719, -): 
- Salino_00100 (Salino_00100, HE586118 10865-10176, -): 
- Salino_00110 (Salino_00110, HE586118 12366-11047, -): 
- Salino_00120 (Salino_00120, HE586118 12581-13783, +): 
- Salino_00130 (Salino_00130, HE586118 13881-15137, +): 
- Salino_00140 (Salino_00140, HE586118 15134-15799, +): 
- Salino_00150 (Salino_00150, HE586118 16086-15760, -): 
- Salino_00160 (Salino_00160, HE586118 17627-16101, -): 
- Salino_00170 (Salino_00170, HE586118 17688-18098, +): 
- Salino_00180 (Salino_00180, HE586118 18633-18118, -): 
- Salino_00190 (Salino_00190, HE586118 19526-18795, -): 
- Salino_00200 (Salino_00200, HE586118 20412-19633, -): 
- Salino_00210 (Salino_00210, HE586118 20569-21444, +): 
- Salino_00220 (Salino_00220, HE586118 21473-22330, +): agaY
- Salino_00230 (Salino_00230, HE586118 22386-23057, +): 
- Salino_00240 (Salino_00240, HE586118 23096-24337, +): 
- Salino_00250 (Salino_00250, HE586118 24707-25138, +): sti1
- Salino_00260 (Salino_00260, HE586118 25582-25857, +): 
- Salino_00270 (Salino_00270, HE586118 25854-26630, +): 
- Salino_00280 (Salino_00280, HE586118 26627-29197, +): 
- Salino_00290 (Salino_00290, HE586118 29788-29273, -): 
- Salino_00300 (Salino_00300, HE586118 30305-29985, -): 
- Salino_00310 (Salino_00310, HE586118 30592-31737, +): 
- Salino_00320 (Salino_00320, HE586118 32696-31851, -): 
- Salino_00330 (Salino_00330, HE586118 32952-35351, +): 
- Salino_00340 (Salino_00340, HE586118 37747-35321, -): spoVK
- Salino_00350 (Salino_00350, HE586118 38464-37859, -): 
- Salino_00360 (Salino_00360, HE586118 39280-38825, -): 
- Salino_00370 (Salino_00370, HE586118 39344-39406, +): 
- Salino_00380 (Salino_00380, HE586118 40969-39740, -): 
- Salino_00390 (Salino_00390, HE586118 41027-41812, +): murI
- Salino_00400 (Salino_00400, HE586118 42009-42647, +): 
- Salino_00410 (Salino_00410, HE586118 42644-44254, +): 
- Salino_00420 (Salino_00420, HE586118 44283-44756, +): 
- Salino_00430 (Salino_00430, HE586118 44860-45888, +): ; EC 2.5.1.18
- Salino_00440 (Salino_00440, HE586118 46031-46432, +): 
- Salino_00450 (Salino_00450, HE586118 48102-46567, -): 
- Salino_00460 (Salino_00460, HE586118 48656-48204, -): 
- Salino_00470 (Salino_00470, HE586118 48851-50872, +): fadH; EC 1.3.1.34
- Salino_00480 (Salino_00480, HE586118 50944-51609, +): 
- Salino_00490 (Salino_00490, HE586118 52191-51643, -): 
- Salino_00500 (Salino_00500, HE586118 53008-52592, -): dhaM
- Salino_00510 (Salino_00510, HE586118 53591-53001, -): dak2
- Salino_00520 (Salino_00520, HE586118 54687-53695, -): dak1
- Salino_00530 (Salino_00530, HE586118 55352-55149, -): 
- Salino_00540 (Salino_00540, HE586118 56029-55469, -): 
- Salino_00550 (Salino_00550, HE586118 57629-56109, -): katA; EC 1.11.1.6
- Salino_00560 (Salino_00560, HE586118 58344-57892, -): 
- Salino_00570 (Salino_00570, HE586118 58885-59349, +): 
- Salino_00580 (Salino_00580, HE586118 59688-60944, +): 
- Salino_00590 (Salino_00590, HE586118 60941-61924, +): 
- Salino_00600 (Salino_00600, HE586118 61926-62762, +): 
- Salino_00610 (Salino_00610, HE586118 62862-64136, +): 
- Salino_00620 (Salino_00620, HE586118 66402-64306, -): tetM
- Salino_00630 (Salino_00630, HE586118 66804-68852, +): 
- Salino_00640 (Salino_00640, HE586118 69315-69992, +): 
- Salino_00650 (Salino_00650, HE586118 70260-71108, +): 
- Salino_00660 (Salino_00660, HE586118 71230-73419, +): 
- Salino_00670 (Salino_00670, HE586118 73492-75027, +): 
- Salino_00680 (Salino_00680, HE586118 75090-76589, +): fadD5; EC 2.3.1.86
- Salino_00690 (Salino_00690, HE586118 78004-76706, -): paaF, paaK; EC 6.2.1.30
- Salino_00700 (Salino_00700, HE586118 78203-78445, +): 
- Salino_00710 (Salino_00710, HE586118 78544-79044, +): 
- Salino_00720 (Salino_00720, HE586118 81126-79150, -): 
- Salino_00730 (Salino_00730, HE586118 82526-81531, -): 
- Salino_00740 (Salino_00740, HE586118 82872-84383, +): 
- Salino_00750 (Salino_00750, HE586118 85919-84492, -): prpC5
- Salino_00760 (Salino_00760, HE586118 87159-86068, -): 
- Salino_00770 (Salino_00770, HE586118 87398-87871, +): 
- Salino_00780 (Salino_00780, HE586118 88266-89501, +): 
- Salino_00790 (Salino_00790, HE586118 90030-89575, -): bcp1
- Salino_00800 (Salino_00800, HE586118 90537-90160, -): 
- Salino_00810 (Salino_00810, HE586118 90754-91254, +): 
- Salino_00820 (Salino_00820, HE586118 91473-92249, +): 
- Salino_00830 (Salino_00830, HE586118 92246-93475, +): rocD
- Salino_00840 (HE586118 94603-93554, -): putative oxidoreductase. 5.1 general function
  note: orf1
  PMID 22076845: A late-stage intermediate in salinomycin biosynthesis is revealed by specific mutation in the biosynthetic gene cluster. (Chembiochem. , 2012) Curator's comment: monC gene-based hybridisation probeを使って、Streptomyces albus DSM 41398からsalinomycin(sal)生合成gene clusterを同定。 orf1 (349aa) : unknown orf1-3はsal clusterに属さないように見える。 Family/Domain FD IPR013154 Curator's comment: [IPR013154] Alcohol dehydrogenase GroES-like (Domain)
- Salino_00850 (HE586118 94896-96344, +): putative major facilitator superfamily transporter. 5.1 general function
  note: orf2
  PMID 22076845: A late-stage intermediate in salinomycin biosynthesis is revealed by specific mutation in the biosynthetic gene cluster. (Chembiochem. , 2012) Curator's comment: monC gene-based hybridisation probeを使って、Streptomyces albus DSM 41398からsalinomycin(sal)生合成gene clusterを同定。 orf2 (482aa) : unknown orf1-3はsal clusterに属さないように見える。 Related Reference ACC O34718 PmId Curator's comment: 219th, id35%, 4e-71 Bacillus subtilis_iolT(ydjK) Major myo-inositol transporter iolT myo-inositolを唯一の炭素源とした培地でiolT (ydjK) 不活性化mutantの弱い生育を検出した。 カイネティクスの結果によるとiolTがmajor, iolFがminorなinositol transporterであった ACC P15729 PmId PMID 2129397: ( , ) Curator's comment: 332nd, id34%, 4e-66 Synechocystis sp._gtr(glcP) Glucose transport protein abstract: gtr不活化mutantが機能的なglucose transporterを欠いたことから、 gtr gene と glucose transporter geneの同一性を確認した。
- Salino_00860 (HE586118 96341-97540, +): hypothetical protein. 5.4 hypothetical protein
  note: orf3
  PMID 22076845: A late-stage intermediate in salinomycin biosynthesis is revealed by specific mutation in the biosynthetic gene cluster. (Chembiochem. , 2012) Curator's comment: monC gene-based hybridisation probeを使って、Streptomyces albus DSM 41398からsalinomycin(sal)生合成gene clusterを同定。 orf3 (399aa) : unknown orf1-3はsal clusterに属さないように見える。
- salN (Salino_00870, HE586118 98796-97813, -): hypothetical protein. 5.4 hypothetical protein
  PMID 22076845: A late-stage intermediate in salinomycin biosynthesis is revealed by specific mutation in the biosynthetic gene cluster. (Chembiochem. , 2012) Curator's comment: monC gene-based hybridisation probeを使って、Streptomyces albus DSM 41398からsalinomycin(sal)生合成gene clusterを同定。 salN (327aa) : putative regulator 詳細記載なし。 PKSの上流はsalNまでがsal clusterに属するとされている。 参考)[PMID: 26459865] における、S. albus DSM41398由来salinomycin clusterの異種性発現にsalNは使用されていない。 Related Reference ACC H6D565 NITE Salino3_00090 PmId PMID 22156425: Cloning and characterization of the polyether salinomycin biosynthesis gene cluster of Streptomyces albus XM211. (Appl Environ Microbiol. , 2012) Curator's comment: 配列は[H1ZZS9]と全く同じ。株違い。 polyetherに特異的なepoxidaseの配列に基づいた縮重プライマーを用いて、Streptomyces albus XM211からsalinomycin(sln)生合成gene clusterを同定。 Orf9 (327aa) : Regulatory protein 配列解析のみ。 salinomycin生合成におそらく関連しないORFとして挙げられている(Table S3)。
- salO (Salino_00880, HE586118 99373-99855, +): hypothetical protein. 5.4 hypothetical protein
  PMID 22076845: A late-stage intermediate in salinomycin biosynthesis is revealed by specific mutation in the biosynthetic gene cluster. (Chembiochem. , 2012) Curator's comment: monC gene-based hybridisation probeを使って、Streptomyces albus DSM 41398からsalinomycin(sal)生合成gene clusterを同定。 salO (160aa) : putative regulator 詳細記載なし。 Related Reference ACC H6D566 NITE Salino3_00100 PmId PMID 22156425: Cloning and characterization of the polyether salinomycin biosynthesis gene cluster of Streptomyces albus XM211. (Appl Environ Microbiol. , 2012) Curator's comment: 配列は[H1ZZT0]と全く同じ。株違い。 polyetherに特異的なepoxidaseの配列に基づいた縮重プライマーを用いて、Streptomyces albus XM211からsalinomycin(sln)生合成gene clusterを同定。 Orf10 (160aa) : Transcriptional regulator, TrmB 配列解析のみ。 salinomycin生合成におそらく関連しないORFとして挙げられている(Table S3)。
- salP (Salino_00890, HE586118 101665-99947, -): putative 3-hydroxyacyl-CoA dehydrogenase putative beta-keto-reductase. ethylmalonyl-CoA; 2.1 modification addition of extender units; EC 1.1.1.35
  PMID 22076845: A late-stage intermediate in salinomycin biosynthesis is revealed by specific mutation in the biosynthetic gene cluster. (Chembiochem. , 2012) Curator's comment: monC gene-based hybridisation probeを使って、Streptomyces albus DSM 41398からsalinomycin(sal)生合成gene clusterを同定。 salP (572aa) : 3-hydroxybutyryl-CoA dehydrogenase 配列解析のみ。 普通でない伸長unitのethylmalonyl-CoAを導く前駆体経路で働くかもしれない。 Related Reference ACC H6D567 NITE Salino3_00110 PmId PMID 22156425: Cloning and characterization of the polyether salinomycin biosynthesis gene cluster of Streptomyces albus XM211. (Appl Environ Microbiol. , 2012) Curator's comment: 配列は[H1ZZT1]と全く同じ。株違い。 polyetherに特異的なepoxidaseの配列に基づいた縮重プライマーを用いて、Streptomyces albus XM211からsalinomycin(sln)生合成gene clusterを同定。 Orf11 (572aa) : 3-Hydroxybutyryl-CoA dehydrogenase orf11を置換して不活化するとsalinomycin収量がwildの10%になった。 よってbutyrate伸長unitsの供給を通してsalinomycin生合成に関連すると示唆される。 ACC P52041 PmId PMID 8655474: Cloning, sequencing, and expression of clustered genes encoding beta-hydroxybutyryl-coenzyme A (CoA) dehydrogenase, crotonase, and butyryl-CoA dehydrogenase from Clostridium acetobutylicum ATCC 824. (J Bacteriol. , 1996) Curator's comment: Blast 82nd, 2hsp: N末側33%, C末側41% Clostridium acetobutylicum_hbd 3-hydroxybutyryl-CoA dehydrogenase(EC 1.1.1.157) BCS (butyryl-CoA synthesis) operon (crt-bcd-etfB-etfA-hbd)のクローニングとシークエンス。 crt geneの上流にあるプロモーターによって制御される。transcriptional unitであることを確認。 BCS operonをE. coliで過剰発現。 crotonase, beta-hydroxybutyryl-CoA dehydrogenase activity確認。 BC
- salQ (Salino_00900, HE586118 102690-101662, -): putative acyltransferase. 5.1 general function
  PMID 22076845: A late-stage intermediate in salinomycin biosynthesis is revealed by specific mutation in the biosynthetic gene cluster. (Chembiochem. , 2012) Curator's comment: monC gene-based hybridisation probeを使ってsalinomycin(sal)生合成gene clusterを同定。 salQ (342aa) : putative 3-oxoacyl-(acyl carrier protein) synthase 配列解析のみ。 salinomycin生合成における役割は不明。 Related Reference ACC H6D568 NITE Salino3_00120 PmId PMID 22156425: Cloning and characterization of the polyether salinomycin biosynthesis gene cluster of Streptomyces albus XM211. (Appl Environ Microbiol. , 2012) Curator's comment: 配列は[H1ZZT2]と全く同じ。株違い。 polyetherに特異的なepoxidaseの配列に基づいた縮重プライマーを用いてStreptomyces albus XM211からsalinomycin(sln)生合成gene clusterを同定。 Orf12 (342aa) : 3-Oxoacyl-(acyl-carrier-protein) synthase III Lasalocid clusterの同定論文を引用し、butyrate伸長unitsの供給に関連すると述べている。 orf12を置換して不活化するとsalinomycin収量がwildの36%になった。 ACC P68795 PmId PMID 11959561: Purification, characterization, and identification of novel inhibitors of the beta-ketoacyl-acyl carrier protein synthase III (FabH) from Staphylococcus aureus. (Antimicrob Agents Chemother. , 2002) Curator's comment: 334th, id37%, 2e-57 Staphylococcus aureus_fabH Beta-ketoacyl-ACP synthase III fabH の遺伝子をクローニング、精製し、諸性質を調べている。FabHはhomodimeric structureで、malonyl-ACPに対してのKm値(1.76±0.40μM)と共に、acetyl-CoA, butyryl-CoA, isobutyryl-CoAに対して活性を持つことが示されている。
- salAI (Salino_00910, HE586118 102994-117771, +): polyketide synthase. 1.1 PKS
  note: Polyketide synthase domains: KSQ, AT, ACP, KS, AT,KR, DH, ACP, KS, AT, KR, ER, DH, ACP
  modules and substrates: 0 malonyl-CoA; 1 ethylmalonyl-CoA; 2 malonyl-CoA
  domain order (lower case is inactive): KSQ - AT - ACP - KS - AT - DH - KR - ACP - KS - AT - DH - ER - KR - ACP
  PMID 22076845: A late-stage intermediate in salinomycin biosynthesis is revealed by specific mutation in the biosynthetic gene cluster. (Chembiochem. , 2012) Curator's comment: monC gene-based hybridisation probeを使って、Streptomyces albus DSM 41398からsalinomycin(sal)生合成gene clusterを同定。 salAI (4925aa): polyketide synthase KSQ, AT, ACP, KS, AT, DH, KR ACP, KS, AT, DH, ER, KR, ACP loading moduleは、malonyl-thioester decarboxylase (KSQ domain), malonyl-CoA-specific acyltransferase (AT), ACPから成る。 Related Reference ACC H6D569 NITE Salino3_00130 PmId PMID 22156425: Cloning and characterization of the polyether salinomycin biosynthesis gene cluster of Streptomyces albus XM211. (Appl Environ Microbiol. , 2012) Curator's comment: 配列は[H1ZZT3]と全く同じ。株違い。 polyetherに特異的なepoxidaseの配列に基づいた縮重プライマーを用いてStreptomyces albus XM211からsalinomycin(sln)生合成gene clusterを同定。 SlnA1 (4,925aa) : PKS Loading : KSQ-ATa-ACP Module 1 : KS-ATb-DH-KR-ACP Module 2 : KS-ATa-DH-ER-KR-ACP
- salAII (Salino_00920, HE586118 117804-129557, +): polyketide synthase. 1.1 PKS
  note: Polyketide synthase domains: KS, AT, KR, DH, ACP,KS, AT, KR, ER, DH, ACP
  modules and substrates: 3 methylmalonyl-CoA; 4 malonyl-CoA
  domain order (lower case is inactive): KS - AT - DH - KR - ACP - KS - AT - DH - ER - KR - ACP
  PMID 22076845: A late-stage intermediate in salinomycin biosynthesis is revealed by specific mutation in the biosynthetic gene cluster. (Chembiochem. , 2012) Curator's comment: monC gene-based hybridisation probeを使って、Streptomyces albus DSM 41398からsalinomycin(sal)生合成gene clusterを同定。 salAII (3917aa): polyketide synthase KS, AT, DH, KR, ACP, KS, AT, DH, ER, KR, ACP Related Reference ACC H6D570 NITE Salino3_00140 PmId PMID 22156425: Cloning and characterization of the polyether salinomycin biosynthesis gene cluster of Streptomyces albus XM211. (Appl Environ Microbiol. , 2012) Curator's comment: 配列は[H1ZZT4]と全く同じ。株違い。 polyetherに特異的なepoxidaseの配列に基づいた縮重プライマーを用いてStreptomyces albus XM211からsalinomycin(sln)生合成gene clusterを同定。 SlnA2 (3,917aa) : PKS Module 3 : KS-ATp-DH-KR-ACP Module 4 : KS-ATa-DH-ER-KR-ACP
- salAIII (Salino_00930, HE586118 129580-137658, +): polyketide synthase. 1.1 PKS
  note: Polyketide synthase domains: KS, AT, ACP, KS, AT,KR, ACP
  modules and substrates: 5 malonyl-CoA; 6 malonyl-CoA
  domain order (lower case is inactive): KS - AT - ACP - KS - AT - KR - ACP
  PMID 22076845: A late-stage intermediate in salinomycin biosynthesis is revealed by specific mutation in the biosynthetic gene cluster. (Chembiochem. , 2012) Curator's comment: monC gene-based hybridisation probeを使って、Streptomyces albus DSM 41398からsalinomycin(sal)生合成gene clusterを同定。 salAIII (2692aa): polyketide synthase KS, AT, ACP, KS, AT, KR, ACP 構造上必要なmodule 6のDH domainがない。 Related Reference ACC H6D571 NITE Salino3_00150 PmId PMID 22156425: Cloning and characterization of the polyether salinomycin biosynthesis gene cluster of Streptomyces albus XM211. (Appl Environ Microbiol. , 2012) Curator's comment: 配列は[H1ZZT5]と全く同じ。株違い。 polyetherに特異的なepoxidaseの配列に基づいた縮重プライマーを用いてStreptomyces albus XM211からsalinomycin(sln)生合成gene clusterを同定。 SlnA3 (2,692aa) : PKS Module 5 : KS-ATa-ACP Module 6 : KS-ATa-KR-ACP
- salAIV (Salino_00940, HE586118 137786-142714, +): polyketide synthase. 1.1 PKS
  modules and substrates: 7 methylmalonyl-CoA
  domain order (lower case is inactive): KS - AT - kr - ACP
  PMID 22076845: A late-stage intermediate in salinomycin biosynthesis is revealed by specific mutation in the biosynthetic gene cluster. (Chembiochem. , 2012) Curator's comment: monC gene-based hybridisation probeを使って、Streptomyces albus DSM 41398からsalinomycin(sal)生合成gene clusterを同定。 salAIV (1642aa): polyketide synthase KS, AT, KR, ACP module 7のKR domainはactive-site residues Tyr150 and Asn154がそれぞれPhe and Serによって置換されているので実際にはinactiveであるようだ。 Related Reference ACC H6D572 NITE Salino3_00160 PmId PMID 22156425: Cloning and characterization of the polyether salinomycin biosynthesis gene cluster of Streptomyces albus XM211. (Appl Environ Microbiol. , 2012) Curator's comment: 配列は[H1ZZT6]と全く同じ。株違い。 polyetherに特異的なepoxidaseの配列に基づいた縮重プライマーを用いてStreptomyces albus XM211からsalinomycin(sln)生合成gene clusterを同定。 SlnA4 (1,642aa) : PKS Module 7 : KS-ATp-KRa-ACP KRa = inactive domain
- salAV (Salino_00950, HE586118 142767-154019, +): polyketide synthase. 1.1 PKS
  note: Polyketide synthase domains: KS, AT, KR, ER, DH,ACP, KS, AT, KR, ACP
  modules and substrates: 8 methylmalonyl-CoA; 9 ethylmalonyl-CoA
  domain order (lower case is inactive): KS - AT - DH - ER - KR - ACP - KS - AT - KR - ACP
  PMID 22076845: A late-stage intermediate in salinomycin biosynthesis is revealed by specific mutation in the biosynthetic gene cluster. (Chembiochem. , 2012) Curator's comment: monC gene-based hybridisation probeを使って、Streptomyces albus DSM 41398からsalinomycin(sal)生合成gene clusterを同定。 salAV (3750aa): polyketide synthase KS, AT, DH, ER, KR, ACP, KS, AT, KR, ACP Related Reference ACC H6D573 NITE Salino3_00170 PmId PMID 22156425: Cloning and characterization of the polyether salinomycin biosynthesis gene cluster of Streptomyces albus XM211. (Appl Environ Microbiol. , 2012) Curator's comment: 配列は[H1ZZT7]と全く同じ。株違い。 polyetherに特異的なepoxidaseの配列に基づいた縮重プライマーを用いてStreptomyces albus XM211からsalinomycin(sln)生合成gene clusterを同定。 SlnA5 (3,750aa) : PKS Module 8 : KS-ATp-DH-ER-KR-ACP Module 9 : KS-ATb-KR-ACP
- salAVI (Salino_00960, HE586118 154134-158441, +): polyketide synthase. 1.1 PKS
  modules and substrates: 10 methylmalonyl-CoA
  domain order (lower case is inactive): KS - AT - DH - ACP
  PMID 22076845: A late-stage intermediate in salinomycin biosynthesis is revealed by specific mutation in the biosynthetic gene cluster. (Chembiochem. , 2012) Curator's comment: monC gene-based hybridisation probeを使って、Streptomyces albus DSM 41398からsalinomycin(sal)生合成gene clusterを同定。 salAVI (1435aa): polyketide synthase KS, AT, DH, ACP Related Reference ACC H6D574 NITE Salino3_00180 PmId PMID 22156425: Cloning and characterization of the polyether salinomycin biosynthesis gene cluster of Streptomyces albus XM211. (Appl Environ Microbiol. , 2012) Curator's comment: 配列は[H1ZZT8]と全く同じ。株違い。 polyetherに特異的なepoxidaseの配列に基づいた縮重プライマーを用いてStreptomyces albus XM211からsalinomycin(sln)生合成gene clusterを同定。 SlnA6 (1,435aa) : PKS Module 10 : KS-ATp-DH*-ACP DH* = redundant domain
- salAVII (Salino_00970, HE586118 158484-163418, +): polyketide synthase. 1.1 PKS
  modules and substrates: 11 methylmalonyl-CoA
  domain order (lower case is inactive): KS - AT - KR - ACP
  PMID 22076845: A late-stage intermediate in salinomycin biosynthesis is revealed by specific mutation in the biosynthetic gene cluster. (Chembiochem. , 2012) Curator's comment: monC gene-based hybridisation probeを使って、Streptomyces albus DSM 41398からsalinomycin(sal)生合成gene clusterを同定。 salAVII (1644aa): polyketide synthase KS, AT, KR, ACP Related Reference ACC H6D575 NITE Salino3_00190 PmId PMID 22156425: Cloning and characterization of the polyether salinomycin biosynthesis gene cluster of Streptomyces albus XM211. (Appl Environ Microbiol. , 2012) Curator's comment: 配列は[H1ZZT9]と全く同じ。株違い。 polyetherに特異的なepoxidaseの配列に基づいた縮重プライマーを用いてStreptomyces albus XM211からsalinomycin(sln)生合成gene clusterを同定。 SlnA7 (1,644aa) : PKS Module 11 : KS-ATp-KR-ACP
- salAVIII (Salino_00980, HE586118 163486-174660, +): polyketide synthase. 1.1 PKS
  note: Polyketide synthase domains: KS, AT, KR, ACP, KS,AT, KR, EH, DH, ACP
  modules and substrates: 12 methylmalonyl-CoA; 13 malonyl-CoA
  domain order (lower case is inactive): KS - AT - KR - ACP - KS - AT - DH - ER - KR - ACP
  PMID 22076845: A late-stage intermediate in salinomycin biosynthesis is revealed by specific mutation in the biosynthetic gene cluster. (Chembiochem. , 2012) Curator's comment: monC gene-based hybridisation probeを使って、Streptomyces albus DSM 41398からsalinomycin(sal)生合成gene clusterを同定。 salAVIII (3724aa): polyketide synthase KS, AT, KR, ACP, KS, AT, DH, ER, KR, ACP Related Reference ACC H6D576 NITE Salino3_00200 PmId PMID 22156425: Cloning and characterization of the polyether salinomycin biosynthesis gene cluster of Streptomyces albus XM211. (Appl Environ Microbiol. , 2012) Curator's comment: 配列は[H1ZZU0]と全く同じ。株違い。 polyetherに特異的なepoxidaseの配列に基づいた縮重プライマーを用いてStreptomyces albus XM211からsalinomycin(sln)生合成gene clusterを同定。 SlnA8 (3,724aa) : PKS Module 12 : KS-ATp-KR-ACP Module 13 : KS-ATa-DH-ER-KR-ACP
- salAIX (Salino_00990, HE586118 174688-181626, +): polyketide synthase. 1.1 PKS
  modules and substrates: 14 ethylmalonyl-CoA; 15
  domain order (lower case is inactive): KS - AT - KR - ACP - KS
  PMID 22076845: A late-stage intermediate in salinomycin biosynthesis is revealed by specific mutation in the biosynthetic gene cluster. (Chembiochem. , 2012) Curator's comment: monC gene-based hybridisation probeを使って、Streptomyces albus DSM 41398からsalinomycin(sal)生合成gene clusterを同定。 salAIX (2312aa): polyketide synthase KS, AT, KR, ACP, KSX 構造上必要なmodule 14のDH domainがない。 C末に普通でない追加のKS様domainをfusionしている。このdomain KSXのactive siteは保存されており、SalXのPCP domainへpolyketide鎖を移すと考えられている。 Related Reference ACC H6D577 NITE Salino3_00210 PmId PMID 22156425: Cloning and characterization of the polyether salinomycin biosynthesis gene cluster of Streptomyces albus XM211. (Appl Environ Microbiol. , 2012) Curator's comment: 配列は[H1ZZU1]と全く同じ。株違い。 polyetherに特異的なepoxidaseの配列に基づいた縮重プライマーを用いてStreptomyces albus XM211からsalinomycin(sln)生合成gene clusterを同定。 SlnA9 (2,312aa) : PKS Module 14 : KS-ATb-KR-ACP KS : KSX
- salBIII (Salino_01000, HE586118 181715-182101, +): cyclase. tetrahydropyran ring; 3.4 other modification
  PMID 22076845: A late-stage intermediate in salinomycin biosynthesis is revealed by specific mutation in the biosynthetic gene cluster. (Chembiochem. , 2012) PMID 26377145: Enzymology of Pyran Ring A Formation in Salinomycin Biosynthesis. (Angew Chem Int Ed Engl. , 2015) Curator's comment: [PMID: 22076845](2012) monC gene-based hybridisation probeを使って、Streptomyces albus DSM 41398からsalinomycin(sal)生合成gene clusterを同定。 salBIII (128aa) : epoxide hydrolase/cyclase 配列解析のみ。 MonB-like epoxide hydrolasesは、他のpolyether gene clusterで1〜2つコードされるのに対し、sal clusterでは3つある。このうちsalBI と salBII を一緒に削除してもsalinomycin産生量に変化なし。 SalBIII がこれらの欠損を代償しているのかは確認されていない。 --- [PMID: 26377145](2015) SalBIII がカルボキシ基寄りのtetrahydropyran環形成を担うことを実験確認している。必須触媒二分子としてAsp38 と Asp104を同定。提唱メカニズムの図では、ACP14に繋がれたまま分子内環化が触媒されている。 Related Reference ACC H6D578 NITE Salino3_00220 PmId PMID 22156425: Cloning and characterization of the polyether salinomycin biosynthesis gene cluster of Streptomyces albus XM211. (Appl Environ Microbiol. , 2012) Curator's comment: 配列は[H1ZZU2]と全く同じ。株違い。 polyetherに特異的なepoxidaseの配列に基づいた縮重プライマーを用いてStreptomyces albus XM211からsalinomycin(sln)生合成gene clusterを同定。 SlnBI (128aa) : Epoxide hydrolase polyether gene clustersにあるepoxide hydrolasesとのalignment結果から、段階的なepoxide openingと引き続く環化で重大な役割をするとlsd19で証明されている酸性残基ペア(D38-E65)のうち、glutamic acidがisoleucineに置換されていることが明らかになった。 遺伝子置換によるslnBI mutantは、salinomycin収量がwildの5%未満にまで減った。 他に候補がないこともふまえ、thioesterase活性を持つ可能性のある酵素としてSlnBI を挙げている。